Gluconeogenesis in Amoebophilus asiaticus (strain 5a2)

Class: Carbohydrate biosynthesis

Member: Fructose-1,6-bisphosphatase class 1, gene fbp (Aasi_0370), UniProt B3ERE1, EC 3.1.3.11
  beta-D-fructose 1,6-bisphosphate + H2O = beta-D-fructose 6-phosphate + phosphate [RHEA:11064]
  Cofactors: Mg(2+)
  Location: Cytoplasm
  Evidence for the pathway: by sequence model
Member: Phosphoenolpyruvate carboxykinase (ATP), gene pckA (Aasi_1049), UniProt B3ET45, EC 4.1.1.49
  oxaloacetate + ATP = phosphoenolpyruvate + ADP + CO2 [RHEA:18617]
  Cofactors: Mn(2+)
  Location: Cytoplasm
  Evidence for the pathway: by sequence model
Member: Triosephosphate isomerase, gene tpiA (Aasi_0244), UniProt B3ER35, EC 5.3.1.1
  D-glyceraldehyde 3-phosphate = dihydroxyacetone phosphate [RHEA:18585]
  Location: Cytoplasm
  Function: Involved in the gluconeogenesis. Catalyzes stereospecifically the conversion of dihydroxyacetone phosphate (DHAP) to D-glyceraldehyde-3-phosphate (G3P).
  Evidence for the pathway: by sequence model
